Reaction: Maltotriose + 4-Nitrophenyl-alpha-D-maltoheptaoside-4,6-O-ethylidene <-> Ethanol + 4-Nitrophenyl-maltodextrin (SABIO-RK)
MetaNetX Reaction: MNXR132188

Thermoanaerobacterium thermosulfurigenes: cyclomaltodextrin glucanotransferase (EC 2.4.1.19), amyA (P26827). Source: Thermoanaerobacterium thermosulfurigenes cyclodextrin glycosyltransferase (PMID 12492486).
  - 4-Nitrophenyl-alpha-D-maltoheptaoside-4,6-O-ethylidene + Maltotriose => 4-Nitrophenyl-maltodextrin + Ethanol; rate law Substituted-enzyme mechanism; recombinant; pH 6, 60 °C; concentration(unknown compound) 5e-05 mg/ml, Km(Maltotriose) 0.0012 ± 0.0002 M, kcat 1115 ± 46 s^-1, concentration(4-Nitrophenyl-alpha-D-maltoheptaoside-4,6-O-ethylidene) 0.002 M, concentration(Maltotriose) 0.00025 to 0.01 M